S-allylcysteine
Mus musculus, Comparative Toxicogenomics Database, MeSH C065299

S-allylcysteine results in decreased expression of protein:
- Klkb1 (PMID 17155983)

Interactions in context:
- S-allylcysteine inhibits the reaction [[Lipopolysaccharides co-treated with Galactosamine] results in increased activity of CASP1 protein] (PMID 32453893)
- [S-allylcysteine co-treated with Clotrimazole] inhibits the reaction [lead acetate results in increased activity of CASP3 protein] (PMID 22033380)
- S-allylcysteine inhibits the reaction [lead acetate results in increased activity of CASP3 protein] (PMID 22033380)
- S-allylcysteine inhibits the reaction [[Lipopolysaccharides co-treated with Galactosamine] results in increased activity of CASP3 protein] (PMID 32453893)
- [S-allylcysteine co-treated with Clotrimazole] inhibits the reaction [lead acetate results in increased activity of CASP8 protein] (PMID 22033380)
- S-allylcysteine inhibits the reaction [Diethylnitrosamine results in decreased activity of CASP8 protein] (PMID 31067004)
- S-allylcysteine inhibits the reaction [lead acetate results in increased activity of CASP8 protein] (PMID 22033380)
- [S-allylcysteine co-treated with Clotrimazole] inhibits the reaction [lead acetate results in decreased activity of CAT protein] (PMID 22033380)
- S-allylcysteine inhibits the reaction [lead acetate results in decreased activity of CAT protein] (PMID 22033380)
- [S-allylcysteine co-treated with Clotrimazole] inhibits the reaction [lead acetate affects the localization of and results in increased activity of FAS protein] (PMID 22033380)
- S-allylcysteine inhibits the reaction [Diethylnitrosamine inhibits the reaction [FAS protein binds to FAS protein]] (PMID 31067004)
- S-allylcysteine inhibits the reaction [lead acetate affects the localization of and results in increased activity of FAS protein] (PMID 22033380)
- [S-allylcysteine co-treated with Clotrimazole] inhibits the reaction [lead acetate results in increased expression of GOT1 protein] (PMID 22033380)
- [S-allylcysteine co-treated with Clotrimazole] inhibits the reaction [lead acetate results in increased expression of GPT protein] (PMID 22033380)
- S-allylcysteine inhibits the reaction [[Lipopolysaccharides co-treated with Galactosamine] results in increased activity of GPT protein] (PMID 32453893)
- S-allylcysteine inhibits the reaction [[Lipopolysaccharides co-treated with Galactosamine] results in increased expression of IL1B protein] (PMID 32453893)
- S-allylcysteine inhibits the reaction [[Lipopolysaccharides co-treated with Galactosamine] results in increased expression of IL6 protein] (PMID 32453893)
- [S-allylcysteine co-treated with Clotrimazole] inhibits the reaction [lead acetate results in increased activity of KCNN4 protein] (PMID 22033380)
- S-allylcysteine inhibits the reaction [lead acetate results in increased activity of KCNN4 protein] (PMID 22033380)
- S-allylcysteine inhibits the reaction [[Lipopolysaccharides co-treated with Galactosamine] results in increased activity of MPO protein] (PMID 32453893)
- S-allylcysteine inhibits the reaction [[Lipopolysaccharides co-treated with Galactosamine] results in increased expression of NLRP3 protein] (PMID 32453893)
- [S-allylcysteine co-treated with Clotrimazole] inhibits the reaction [lead acetate affects the localization of PRDX2 protein] (PMID 22033380)
- [S-allylcysteine co-treated with Clotrimazole] inhibits the reaction [lead acetate promotes the reaction [PRDX2 protein binds to PRDX2 protein]] (PMID 22033380)
- S-allylcysteine inhibits the reaction [lead acetate affects the localization of PRDX2 protein] (PMID 22033380)
- S-allylcysteine inhibits the reaction [lead acetate promotes the reaction [PRDX2 protein binds to PRDX2 protein]] (PMID 22033380)
- S-allylcysteine inhibits the reaction [[Lipopolysaccharides co-treated with Galactosamine] results in increased expression of PTGS2 protein] (PMID 32453893)
- [S-allylcysteine co-treated with Clotrimazole] inhibits the reaction [lead acetate results in increased activity of SMPD1 protein] (PMID 22033380)
- S-allylcysteine inhibits the reaction [lead acetate results in increased activity of SMPD1 protein] (PMID 22033380)
- S-allylcysteine inhibits the reaction [[Lipopolysaccharides co-treated with Galactosamine] results in increased expression of TLR4 protein] (PMID 32453893)
- S-allylcysteine inhibits the reaction [[Lipopolysaccharides co-treated with Galactosamine] results in increased expression of TNF protein] (PMID 32453893)
- [Diethylnitrosamine co-treated with S-allylcysteine] results in increased phosphorylation of TRP53 protein (PMID 31067004)
- S-allylcysteine inhibits the reaction [Cyclophosphamide results in decreased expression of UPK2 mRNA] (PMID 27234646)
- S-allylcysteine inhibits the reaction [Cyclophosphamide results in decreased expression of UPK2 protein] (PMID 27234646)

Effects on cell and tissue processes:
- S-allylcysteine inhibits the reaction [[Lipopolysaccharides co-treated with Galactosamine] results in increased alkaline phosphatase activity], in Serum (PMID 32453893)
- [Diethylnitrosamine co-treated with S-allylcysteine] results in increased apoptotic process, in Hepatocytes (PMID 31067004)
- [S-allylcysteine co-treated with Clotrimazole] inhibits the reaction [lead acetate results in decreased cell redox homeostasis], in Erythrocytes (PMID 22033380)
- S-allylcysteine inhibits the reaction [lead acetate results in decreased cell redox homeostasis], in Erythrocytes (PMID 22033380)
- S-allylcysteine inhibits the reaction [[Lipopolysaccharides co-treated with Galactosamine] results in increased cellular response to DNA damage stimulus], in Liver (PMID 32453893)
- S-allylcysteine inhibits the reaction [[Diethylnitrosamine results in increased negative regulation of mitotic cell cycle] which results in increased G0 to G1 transition], in Hepatocytes (PMID 31067004)
- [S-allylcysteine co-treated with Clotrimazole] inhibits the reaction [lead acetate results in increased glutathione derivative biosynthetic process], in Erythrocytes (PMID 22033380)
- S-allylcysteine inhibits the reaction [lead acetate results in increased glutathione derivative biosynthetic process], in Erythrocytes (PMID 22033380)
- S-allylcysteine inhibits the reaction [[Lipopolysaccharides co-treated with Galactosamine] results in increased inflammatory response], in Liver (PMID 32453893)
- S-allylcysteine inhibits the reaction [[Lipopolysaccharides co-treated with Galactosamine] results in increased L-aspartate:2-oxoglutarate aminotransferase activity], in Serum (PMID 32453893)
- S-allylcysteine inhibits the reaction [Diethylnitrosamine results in increased lipid catabolic process], in Serum (PMID 31067004)
- S-allylcysteine inhibits the reaction [[[Lipopolysaccharides co-treated with Galactosamine] affects lipid catabolic process] which results in increased abundance of Malondialdehyde], in Liver (PMID 32453893)
- [S-allylcysteine co-treated with Clotrimazole] inhibits the reaction [lead acetate results in increased lipid oxidation], in Erythrocytes (PMID 22033380)
- S-allylcysteine inhibits the reaction [lead acetate results in increased lipid oxidation], in Erythrocytes (PMID 22033380)
- [S-allylcysteine co-treated with Clotrimazole] inhibits the reaction [lead acetate results in increased negative regulation of cell size], in Erythrocytes (PMID 22033380)
- S-allylcysteine inhibits the reaction [lead acetate results in increased negative regulation of cell size], in Erythrocytes (PMID 22033380)
- S-allylcysteine results in increased negative regulation of mitotic cell cycle, in Liver (PMID 31067004)
- S-allylcysteine inhibits the reaction [lead acetate results in increased positive regulation of apoptotic process], in Erythrocytes (PMID 22033380)
- [S-allylcysteine co-treated with Clotrimazole] inhibits the reaction [lead acetate results in increased positive regulation of ceramide biosynthetic process], in Erythrocytes (PMID 22033380)
- S-allylcysteine inhibits the reaction [lead acetate results in increased positive regulation of ceramide biosynthetic process], in Erythrocytes (PMID 22033380)
- [S-allylcysteine co-treated with Clotrimazole] inhibits the reaction [lead acetate results in increased positive regulation of extrinsic apoptotic signaling pathway via death domain receptors], in Erythrocytes (PMID 22033380)
- [S-allylcysteine co-treated with Clotrimazole] inhibits the reaction [lead acetate results in increased positive regulation of Fas signaling pathway], in Erythrocytes (PMID 22033380)
- S-allylcysteine inhibits the reaction [lead acetate results in increased positive regulation of Fas signaling pathway], in Erythrocytes (PMID 22033380)
- [S-allylcysteine co-treated with Clotrimazole] inhibits the reaction [lead acetate results in decreased positive regulation of glutathione peroxidase activity], in Erythrocytes (PMID 22033380)
- S-allylcysteine inhibits the reaction [lead acetate results in decreased positive regulation of glutathione peroxidase activity], in Erythrocytes (PMID 22033380)
- [S-allylcysteine co-treated with Clotrimazole] inhibits the reaction [lead acetate results in increased positive regulation of reactive oxygen species biosynthetic process], in Erythrocytes (PMID 22033380)
- S-allylcysteine inhibits the reaction [lead acetate results in increased positive regulation of reactive oxygen species biosynthetic process], in Erythrocytes (PMID 22033380)
- [S-allylcysteine co-treated with Clotrimazole] inhibits the reaction [lead acetate results in increased protein transport into plasma membrane raft], in Erythrocytes (PMID 22033380)
- S-allylcysteine inhibits the reaction [lead acetate results in increased protein transport into plasma membrane raft], in Erythrocytes (PMID 22033380)
- S-allylcysteine inhibits the reaction [[[Lipopolysaccharides co-treated with Galactosamine] affects reactive oxygen species metabolic process] which results in increased abundance of Reactive Oxygen Species], in Liver (PMID 32453893)
- S-allylcysteine inhibits the reaction [[Lipopolysaccharides co-treated with Galactosamine] results in decreased superoxide dismutase activity], in Liver (PMID 32453893)
